MNXR199977: reaction in the MetaNetX namespace

Reaction: S-methyl-5'-thioadenosine + microcin C intermediate 5 = S-adenosyl-L-methionine + microcin C intermediate 4
Mass and charge balanced.
Compounds:
- S-methyl-5'-thioadenosine (MNXM1101977; chebi:17509), C11H15N5O3S, charge 0, SMILES CSC[C@H]1O[C@@H](N2C=NC3=C2N=CN=C3N)[C@H](O)[C@@H]1O
- microcin C intermediate 5 (MNXM1559858; metacycM:CPD-25929), C43H69N18O20PS, charge 0, SMILES CSCC[C@H](NC=O)C(=O)N[C@@H](CCCNC(N)=[NH2+])C(=O)N[C@H](C(=O)NCC(=O)N[C@@H](CC(N)=O)C(=O)N[C@@H](C)C(=O)N[C@@H](CC(=O)[O-])C(=O)NP(=O)(OCC[C@H]([NH3+])C(=O)[O-])OC[C@H]1O[C@@H](N2C=NC3=C(N)N=CN=C32)[C@H](O)[C@@H]1O)[C@@H](C)O
- S-adenosyl-L-methionine (MNXM1363767; chebi:59789), C15H23N6O5S, charge 1, SMILES C[S+](CC[C@H]([NH3+])C(=O)[O-])C[C@H]1O[C@@H](N2C=NC3=C2N=CN=C3N)[C@H](O)[C@@H]1O
- microcin C intermediate 4 (MNXM1559857; metacycM:CPD-25928), C39H61N17O18PS, charge -1, SMILES CSCC[C@H](NC=O)C(=O)N[C@@H](CCCNC(N)=[NH2+])C(=O)N[C@H](C(=O)NCC(=O)N[C@@H](CC(N)=O)C(=O)N[C@@H](C)C(=O)N[C@@H](CC(=O)[O-])C(=O)NP(=O)([O-])OC[C@H]1O[C@@H](N2C=NC3=C(N)N=CN=C32)[C@H](O)[C@@H]1O)[C@@H](C)O

The same reaction in each source database:
- MetaCyc RXN-23329: S-adenosyl-L-methionine + microcin C intermediate 4 => microcin C intermediate 5 + S-methyl-5'-thioadenosine
